XMP biosynthesis via salvage pathway in Aeromonas hydrophila subsp. hydrophila (strain ATCC 7966 / DSM 30187 / BCRC 13018 / CCUG 14551 / JCM 1027 / KCTC 2358 / NCIMB 9240 / NCTC 8049)

Class: Purine metabolism

Sub-pathway: XMP from xanthine
Step 1 of 1: Xanthine-guanine phosphoribosyltransferase, gene gpt (AHA_3424), UniProt A0KNR2, EC 2.4.2.-, 2.4.2.22
  guanine + 5-phospho-alpha-D-ribose 1-diphosphate => GMP + diphosphate [RHEA:25424]
  xanthine + 5-phospho-alpha-D-ribose 1-diphosphate => XMP + diphosphate [RHEA:10800]
  hypoxanthine + 5-phospho-alpha-D-ribose 1-diphosphate => IMP + diphosphate [RHEA:17973]
  Cofactors: Mg(2+)
  Location: Cell inner membrane; Peripheral membrane protein
  Function: Purine salvage pathway enzyme that catalyzes the transfer of the ribosyl-5-phosphate group from 5-phospho-alpha-D-ribose 1-diphosphate (PRPP) to the N9 position of the 6-oxopurines guanine and xanthine to form the corresponding ribonucleotides GMP (guanosine 5'-monophosphate) and XMP (xanthosine 5'-monophosphate), with the release of PPi. To a lesser extent, also acts on hypoxanthine.
  Evidence for the pathway: by sequence model
